Ortholog: Marburgvirus transcriptional activator VP30
KEGG ortholog K27067
Symbol: VP30

Pathways:
  Virion - Ebolavirus, Lyssavirus and Morbillivirus (map03265)

Functional classification:
  KEGG Orthology (KO) > Brite Hierarchies > Viral protein families > Viral proteins
  Viral proteins > -ssRNA viruses > Marburg marburgvirus

References:
  Edwards MR et al. Marburg Virus VP30 Is Required for Transcription Initiation at the Glycoprotein Gene. mBio 13:e0224322 (2022) doi:10.1128/mbio.02243-22
